Dose-dependent response to H2O2 is regulated by distinct signaling and transcription factors
Distinct Regulatory Proteins Control the Graded Transcriptional Response to Increasing H2O2 Levels in Fission Yeast Schizosaccharomyces pombe. Janet Quinn, et al. Mol Biol Cell. 2002 Mar;13(3):805-816. PMC99600, F8

Dose-dependent response to H2O2 is regulated by distinct signaling and transcription factors. A peroxide-sensing two-component pathway, which regulates the MAP kinase module, is required for the response to low but not high concentrations of the oxidant. This pathway interacts with the MAPK pathway through either of the two MAPKKKs. A distinct peroxide-sensing pathway responds to high levels of peroxide stress in which both MAPKKKs are needed to relay the signal to Sty1. Thus, different sensing pathways are being used to respond to different intensities of the same stress. With increasing levels of peroxide stress more of the cellular Sty1 MAPK is phosphorylated. At the level of target gene expression, two transcription factors, Pap1 and Atf1, were found to have distinct roles in controlling the response to H2O2, inducing specific target genes in response to either low or high concentrations of oxidant.

Text mining of the figure suggests these Homo sapiens genes: GPX1
